Fenmetozole hydrochloride (USAN)
KEGG drug D04152

## Properties
Formula: C10H10Cl2N2O. HCl
Exact mass: 279.9937
Mol weight: 281.56

## Efficacy
Antidepressant, Narcotic antagonist

## Cross-references
CAS: 23712-05-2
PubChem: 47206099
LigandBox: D04152
NIKKAJI: J447.383C
